Pathway figure: Impaired AKT signaling and lung tumorigenesis by PIERCE1 ablation in KRAS-mutant non-small cell lung cancer
Paper: Impaired AKT signaling and lung tumorigenesis by PIERCE1 ablation in KRAS-mutant non-small cell lung cancer. Jae-il Roh, et al. Oncogene. 2020;39(36):5876-5887. PMC7471098, F7
Automatic matches of the figure's words to Homo sapiens gene names (unchecked): KRAS, PIERCE1, TRIB3, ATF4

Caption: A schematic representation of PIERCE1 in KRAS-mutant lung cancer, and its role in the AKT pathway. PIERCE1 ablation induces ER stress-mediated TRIB3 expression, resulting in inhibition of the AKT pathway and apoptosis.
